L-ascorbate biosynthesis VII (plants, D-galacturonate pathway)

Organisms with evidence: Aspergillus niger, Trichoderma reesei
Source: MetaCyc

Reactions in order:
1. D-galactopyranuronate <=> aldehydo-D-galacturonate (RXN-14753; spontaneous)
2. aldehydo-D-galacturonate + NADPH + H+ => aldehydo-L-galactonate + NADP+ (EC 1.1.1.365; RXN-11151)
   enzyme: D-galacturonate reductase, gene not recorded
   enzyme: D-galacturonate reductase [Aspergillus niger], encoded by GAAA (A8DRH9)
   enzyme: D-galacturonate reductase [Trichoderma reesei], encoded by GAR1 (Q3ZFI7)
3. aldehydo-L-galactonate + H+ <=> L-galactono-1,4-lactone + H2O (EC 3.1.1.-; RXN-11152)
   enzyme: L-galactono-γ-lactonase, gene not recorded
   enzyme: galactonolactonase, encoded by GNL (A9CPS8); cofactors: Zn2+; activated by hydrogen peroxide; inhibited by N-ethylmaleimide, EDTA
4. L-galactono-1,4-lactone + 2 oxidized c-type cytochrome => L-ascorbate + 2 reduced c-type cytochrome + 3 H+ (EC 1.3.2.3; GALACTONOLACTONE-DEHYDROGENASE-RXN)
   enzyme: L-galactono-1,4-lactone dehydrogenase, gene not recorded

Genes (3): GAAA, GAR1, GNL

Identifier: PWY-8143
Pathway class: Ascorbate Biosynthesis
Expected taxonomic range: Viridiplantae
